# XRE family transcriptional regulator, fatty acid utilization regulator
KEGG ortholog K07110
Symbol: ramB

Functional classification
* KEGG Orthology (KO) > Brite Hierarchies > Protein families: genetic information processing > Transcription factors
* Transcription factors > Prokaryotic type > Helix-turn-helix > XRE family

Genes in model organisms
* Mycobacterium tuberculosis H37Rv: Rv0465c

Cross-references
* COG: COG1396 COG3800

References
* Gerstmeir R et al. RamB, a novel transcriptional regulator of genes involved in acetate metabolism of Corynebacterium glutamicum. J Bacteriol 186:2798-809 (2004) PMID:15090522
* Micklinghoff JC et al. Role of the transcriptional regulator RamB (Rv0465c) in the control of the glyoxylate cycle in Mycobacterium tuberculosis. J Bacteriol 191:7260-9 (2009) PMID:19767422
